Organism: Homo sapiens

Ligands in cell-cell communication lists:
1. HRAS (GTPase HRas): listed by OmniPath ligrecextra; PMID 12867418

Receptor: C3W5P5